Reaction: H+ + NADPH + O2 + 4-Hydroxypropiophenone <-> H2O + NADP+ + (4-Hydroxyphenyl)propionate (SABIO-RK)

Pseudomonas fluorescens: 4-hydroxyacetophenone monooxygenase (EC 1.14.13.84), hapE (Q93TJ5). Source: 4-Hydroxyacetophenone monooxygenase from Pseudomonas fluorescens ACB. A novel flavoprotein catalyzing Baeyer-Villiger oxidation of aromatic compounds (PMID 11322873).
  - 4-Hydroxypropiophenone + NADPH + O2 + H+ => (4-Hydroxyphenyl)propionate + H2O + NADP+; cofactor FAD; pH 8, 30 °C; kcat 10.6 ± 0.4 s^-1, concentration(unknown compound) 5e-08 to 1e-07 M, concentration(NADPH) 0.00025 M, kcat/Km(4-Hydroxypropiophenone) 8.83e+05 M^-1 s^-1, Km(4-Hydroxypropiophenone) 1.2e-05 ± 5e-07 M
Pseudomonas fluorescens: 4-hydroxyacetophenone monooxygenase (EC 1.14.13.84), hapE (Q93TJ5). Source: Substrate specificity and enantioselectivity of 4-hydroxyacetophenone monooxygenase (PMID 12514023).
  - 4-Hydroxypropiophenone + H+ + NADPH + O2 => NADP+ + H2O + (4-Hydroxyphenyl)propionate; cofactor FAD; rate law Michaelis-Menten; recombinant; pH 7.5, 30 °C; concentration(NADPH) 0.00025 M, Km(4-Hydroxypropiophenone) 2.4e-06 ± 2e-07 M, kcat 11.9 ± 1.2 s^-1, concentration(4-Hydroxypropiophenone) 0 to 2.5e-05 M, kcat/Km(4-Hydroxypropiophenone) 5e+06 M^-1 s^-1